Pathway: glutathione biosynthesis
Organism: Streptococcus thermophilus (strain CNRZ 1066)

Class: Sulfur metabolism

Sub-pathway: glutathione from L-cysteine and L-glutamate
Step 1 of 2: Glutathione biosynthesis bifunctional protein GshAB, gene gshAB (str1413), UniProt Q5LYY5, EC 6.3.2.2, 6.3.2.3
  L-cysteine + L-glutamate + ATP = gamma-L-glutamyl-L-cysteine + ADP + phosphate + H(+) [RHEA:13285]
  gamma-L-glutamyl-L-cysteine + glycine + ATP = glutathione + ADP + phosphate + H(+) [RHEA:13557]
  Cofactors: Mg(2+), Mn(2+)
  Function: Synthesizes glutathione from L-glutamate and L-cysteine via gamma-L-glutamyl-L-cysteine.
  Evidence for the pathway: by sequence model
Step 2 of 2: Glutathione biosynthesis bifunctional protein GshAB, gene gshAB (str1413), UniProt Q5LYY5, EC 6.3.2.2, 6.3.2.3
  L-cysteine + L-glutamate + ATP = gamma-L-glutamyl-L-cysteine + ADP + phosphate + H(+) [RHEA:13285]
  gamma-L-glutamyl-L-cysteine + glycine + ATP = glutathione + ADP + phosphate + H(+) [RHEA:13557]
  Cofactors: Mg(2+), Mn(2+)
  Evidence for the pathway: by sequence model
